Regulon: TyrR regulon
Species: Salmonella typhimurium LT2
Database: RegPrecise 3
Biological process: Aromatic amino acid metabolism
Effector: Tyrosine; Phenylalanine
Regulator family: TyrR
Regulator locus tag: STM4005
Regulog: TyrR - Enterobacteriales
Regulator type: Transcription factor
Regulation mode: activator (repressor)
Size: 11 genes in 8 operons
Method: comparative genomics reconstruction; positions are relative to the first gene's start codon

Regulated operons:
- ipdC. Site: CTGTAAACATTGTTTTCCAG at -100 (score 4.5). Genes: ipdC (STM2405): Indole-3-pyruvate decarboxylase (EC 4.1.1.74).
- tyrR. Site: CTGTCAATATTTGTTGACAG at -89 (score 4.2). Genes: tyrR (STM1683): Transcriptional regulator of aromatic amino acid biosynthesis.
- mtr. Site: GCGTAAAGTAAAATATACAG at -129 (score 5.2). Genes: mtr (STM3279): Tryptophan-specific transport protein.
- aroL-yaiA-aroM. Sites: ATGTAATGAAAAATTTACAG at -181 (score 5.4); GTGTAAATTATTATTTACAT at -107 (score 5.8). Genes: aroL (STM0388): Shikimate kinase III (EC 2.7.1.71); yaiA (STM0389): hypothetical protein; aroM (STM0390): AroM family protein.
- aroF-tyrA. Sites: GTGTAAAGTTTTTGATACGA at -164 (score 4.5); GTGTAAAGTTTATTTTACGT at -113 (score 5.3); ATGGATTGAAATCTTTACTT at -90 (score 4). Genes: aroF (STM2670): 2-keto-3-deoxy-D-arabino-heptulosonate-7-phosphate synthase (EC 2.5.1.54); tyrA (STM2669): Chorismate mutase I (EC 5.4.99.5) / Cyclohexadienyl dehydrogenase (EC 1.3.1.12)(EC 1.3.1.43).
- ompF. Site: CTGTAAAGTTTTATTGACGG at -77 (score 4.7). Genes: ompF (STM0999): outer membrane porin F.
- tyrP. Site: CTGTAAATTTTACAGTACAC at -110 (score 5.1). Genes: tyrP (STM1937): Tyrosine-specific transport protein.
- aroP. Site: TTGTAAATAAATCAATACAA at -108 (score 5.2). Genes: aroP (STM0150): Aromatic amino acid transport protein AroP.
